PSMB3 (proteasome (prosome, macropain) subunit, beta type, 3)
Signalling relations curated in SPIKE. Organism: Homo sapiens.

Interacts with: H2AX (IP) [PMID 20000738]; PSMB7 (Y2H) [PMID 17145710]; PSMB5 (Y2H) [PMID 17145710, 17948026]; PSMB2 (Y2H) [PMID 17145710, 17948026]; VHL (Y2H) [PMID 17145710, 17353931]; YWHAZ [PMID 15161933]; PSMA2 (Y2H) [PMID 17145710]; EPB41 (Y2H) [PMID 17145710]; PSMA7 (Y2H) [PMID 17948026]; PSMD6 (Y2H) [PMID 17145710]; CSH1 (Y2H) [PMID 17145710]; ACTN2 (IP) [PMID 16713569]; PSMB1 (Y2H) [PMID 17145710, 17948026]; EIF6 (Y2H) [PMID 17145710]; POMP (Y2H) [PMID 17948026]; PRKAB1 (Y2H) [PMID 17145710]; IKBKE (Y2H) [PMID 17145710]; TRAF6 (Y2H) [PMID 17145710]; EIF1B (Y2H) [PMID 17145710]; MCC (Y2H) [PMID 17145710]; HLA-B (Y2H) [PMID 17145710]; FTSJ1 (Y2H) [PMID 17145710]; PLK1 (IP) [PMID 16189514]; DSTYK (Y2H) [PMID 17145710, 17353931]